Tyrosine metabolism in Homo sapiens
Subsystem of Bordbar2011_TissueSpecific-Myocyte_MetablicNetwork (BioModels MODEL1111070002), a genome-scale metabolic model of Homo sapiens. It holds 6 reactions and 10 genes.

reaction | equation | compartment | EC | gene rule | PMID
tyrosine 3-monooxygenase | O2 + Tetrahydrobiopterin + L-Tyrosine -> 3,4-Dihydroxy-L-phenylalanine + 6,7-Dihydrobiopterin + H2O | cytoplasm | - | NM_199293.2 or NM_199292.2 or NM_000360.3 | -
tyrosine transaminase | 2-Oxoglutarate + L-Tyrosine <-> 3-(4-Hydroxyphenyl)pyruvate + L-Glutamate | cytoplasm | 2.6.1.1, 2.6.1.5, 2.6.1.57 | NM_002079.1 | -
4-hydroxyphenylpyruvate dioxygenase | 3-(4-Hydroxyphenyl)pyruvate + O2 -> CO2 + Homogentisate | cytoplasm | - | NM_002150.2 | -
homogentisate 1,2-dioxygenase | Homogentisate + O2 -> 4-Maleylacetoacetate + H+ | cytoplasm | - | NM_000187.2 | -
maleylacetoacetate isomerase | 4-Maleylacetoacetate -> 4-Fumarylacetoacetate | cytoplasm | - | NM_145870.1 or NM_145871.1 or NM_001513.2 | -
fumarylacetoacetase | 4-Fumarylacetoacetate + H2O -> Acetoacetate + Fumarate + H+ | cytoplasm | - | NM_000137.1 | -

Genes: NM_000137.1, NM_000187.2, NM_002150.2, NM_145870.1, NM_145871.1, NM_001513.2, NM_199293.2, NM_199292.2, NM_000360.3, NM_002079.1